Androstenedione
Cavia porcellus, Comparative Toxicogenomics Database, MeSH D000735

Interactions in context:
- CYP11B1 protein results in increased hydroxylation of Androstenedione (PMID 12153581)
- CYP11B2 protein results in increased hydroxylation of Androstenedione (PMID 12153581)
